Ortholog: archaeal arginyl aminopeptidase
KEGG ortholog K26818
Symbol: pfpI
EC: 3.4.11.27

Functional classification
  KEGG Orthology (KO) > Brite Hierarchies > Protein families: metabolism > Peptidases and inhibitors
  Enzymes > 3. Hydrolases > 3.4  Acting on peptide bonds (peptidases) > 3.4.11  Aminopeptidases > 3.4.11.27  archaeal arginyl aminopeptidase
  Peptidases and inhibitors > Cysteine peptidases > Family C56: PfpI endopeptidase family

Cross-references
  COG: COG0693

References
  Zhan D et al. Experimental and computational studies indicate the mutation of Glu12 to increase the thermostability of oligomeric protease from Pyrococcus horikoshii. J Mol Model 17:1241-9 (2011) doi:10.1007/s00894-010-0819-0
  Halio SB et al. Sequence, expression in Escherichia coli, and analysis of the gene encoding a novel intracellular protease (PfpI) from the hyperthermophilic archaeon  Pyrococcus furiosus. J Bacteriol 178:2605-12 (1996) PMID:8626329
